MSH5
Organism: Homo sapiens

Complexes listed under this subunit:
1. MutSgamma meiotic recombination complex: MSH4, MSH5 [ComplexPortal; PMID 22401567, 14755292, 38348856]